Pathway figure: Proposed pathways by which NRG-1 stimulates GSH synthesis and Cbl metabolism
Paper: Neuregulin 1 Promotes Glutathione-Dependent Neuronal Cobalamin Metabolism by Stimulating Cysteine Uptake. Yiting Zhang, et al. Oxid Med Cell Longev. 2016;2016:3849087. PMC4709767, F6
Text mining of the figure suggests these Homo sapiens genes: NRG1, CBL, PI3

Caption: Proposed pathways by which NRG-1 stimulates GSH synthesis and Cbl metabolism. NRG-1 promotes megalin-involved Cbl uptake after which Cbl undergoes dealkylation or decyanation, giving rise to Cbl(II) and subsequently to OHCbl. NRG-1 also stimulates EAAT3-mediated cysteine uptake and promotes GSH synthesis by activating the PI3K signaling pathway. GSH reacts with OHCbl to form GSCbl, which then receives a methyl group from the methyl donor SAM to produce MeCbl. MeCbl functions as the cofactor for MS and increased MS activity promotes the methionine cycle of methylation. The dotted line indicates that multiple steps are involved.
